Pathway figure: Schema depicting the proposed mechanisms for MTMR14 deletion-induced obesity and complications
Paper: Deficiency of myotubularin-related protein 14 influences body weight, metabolism, and inflammation in an age-dependent manner. Yin Lv, et al. Cell Biosci. 2015;5:69. PMC4687302, F9
Possible Homo sapiens genes, matched automatically to the figure's text: PIK3R5, PIK3CD, PIK3R4, PIK3R6, AKT3, PIK3CA, PIK3CB, EIF2AK3, ADIPOQ, PIK3CG, AKT1, PIK3R3, TNF, MAPK1, MAPK3, AKT2, IL6, CCL2

Caption: Schema depicting the proposed mechanisms for MTMR14 deletion-induced obesity and complications. On one hand, MTMR14 deletion dysregulates a number of genes then releases a series of inflammatory cytokines and adipokines. On the other hand, MTMR14 deletion alters PI3K/AKT and ERK signaling pathway. As a result, MTMR14 deletion induces obesity and complications
